# USP7
Type: protein
Organism: Homo sapiens
Identifier: Q93009
Protein name: Ubiquitin C-terminal hydrolase 7

Curated causal relations that act on it:
- BCR-ABL (fusion protein) up-regulates the activity of USP7 by phosphorylation at Tyr243 (NQLRKAVyMMPTEGD).
  Evidence (PMID 24317448): In this study, we show that BCR-ABL enhances HAUSP-induced de-ubiquitination of PTEN in turn favoring its nuclear exclusion. We further demonstrate that BCR-ABL physically interacts with and phosphorylates HAUSP on tyrosine residues to trigger its activity. The HAUSP Y243F mutant showed significantly reduced BCR-ABL-induced HAUSP phosphorylation, which in turn was completely abrogated by imatinib treatment
- CSNK2A1 (Casein kinase II subunit alpha) stabilizes USP7 by phosphorylation at Ser18 (KAGEQQLsEPEDMEM).
  Evidence (PMID 22361354): We find that stabilization of Mdm2, and correspondingly p53 downregulation in unstressed cells, is accomplished by a specific isoform of USP7 (USP7S), which is phosphorylated at serine 18 by the protein kinase CK2. Phosphorylation stabilizes USP7S and thus contributes to Mdm2 stabilization and downregulation of p53.
- PPM1G (Protein phosphatase 1G) down-regulates the activity of USP7 by dephosphorylation.
  Evidence (PMID 22361354; Homo sapiens): Here, we report that in response to DNA damage USP7 is downregulated by the ATM dependent protein phosphatase PPM1G, thus downregulating Mdm2 and activating the p53 response. We have now shown that when DNA damage is detected, PPM1G is activated and dephosphorylates USP7 isoform protein that leads to its degradation and consequently to Mdm2 degradation and accumulation of p53 ( A).
- PPM1G (Protein phosphatase 1G) destabilizes USP7 by dephosphorylation at Ser18 (KAGEQQLsEPEDMEM).
  Evidence (PMID 22361354): We find that stabilization of Mdm2, and correspondingly p53 downregulation in unstressed cells, is accomplished by a specific isoform of USP7 (USP7S), which is phosphorylated at serine 18 by the protein kinase CK2.  After ionizing radiation, dephosphorylation of USP7S by the ATM-dependent protein phosphatase PPM1G leads to USP7S downregulation, followed by Mdm2 downregulation and accumulation of p53.